Caprolactam degradation in Xylella fastidiosa
Subsystem of Oliveira2022 - GSM Model of the Xylella fastidiosa’s_iMS508 (BioModels MODEL2205020002), a genome-scale metabolic model of Xylella fastidiosa. It holds 4 reactions and 4 genes.

1. 5-Carboxy-2-pentenoyl-CoA+H2O=>(3S)-3-Hydroxyadipyl-CoA, EC 4.2.1.17
   5-Carboxy-2-pentenoyl-CoA + H2O -> (3S)-3-Hydroxyadipyl-CoA  (cytoplasmic)
   Genes: B9J09_RS09120

2. epsilon-Caprolactone+H2O<=>6-Hydroxyhexanoicacid, EC 3.1.1.83, 3.1.1.17
   epsilon-Caprolactone + H2O <-> 6-Hydroxyhexanoic acid  (cytoplasmic)
   Genes: B9J09_RS08250

3. 6-Hydroxyhexanoicacid+NADP+=>Adipatesemialdehyde+NADPH+H+, EC 1.1.1.2
   NADP+ + 6-Hydroxyhexanoic acid -> NADPH + Adipate semialdehyde + H+  (cytoplasmic)
   Genes: B9J09_RS03115 or B9J09_RS09035

4. 6-Hydroxyhexan-6-olide<=>Adipatesemialdehyde
   6-Hydroxyhexan-6-olide <-> Adipate semialdehyde  (cytoplasmic)

Genes: B9J09_RS09120, B9J09_RS08250, B9J09_RS03115, B9J09_RS09035